MNXR171181: reaction in the MetaNetX namespace

Reaction: diphosphate + H(+) + psi-UMP = psi-UTP + H2O
Mass and charge balanced.

The same reaction in each source database:
- Rhea 58740: psi-UTP + H2O = psi-UMP + diphosphate + H(+)
